Gamma-aminobutyric acid receptor subunit pi (gene GABRP, UniProt Q5EA06, BMDBP01837)

Organism: Bos taurus
Type: enzyme
General function: Involved in chloride channel activity
Specific function: GABA, the major inhibitory neurotransmitter in the vertebrate brain, mediates neuronal inhibition by binding to the GABA/benzodiazepine receptor and opening an integral chloride channel. In the uterus, the function of the receptor appears to be related to tissue contractility. The binding of this pI subunit with other GABA(A) receptor subunits alters the sensitivity of recombinant receptors to modulatory agents such as pregnanolone (By similarity).

Associated metabolites:
Gamma-Aminobutyric acid; Chlorine